Relations between molecules in a Saccharomyces cerevisiae pathway from KEGG.
Pathway Commons derived these pairs by rule from the database's reactions. Any PMIDs belong to those reactions, and may not test the pair.

- riboflavin is consumed under control of FMN1 [PMID 12623014].
- FMN is consumed under control of FMN1.
- Each of H2O, GTP is used to produce C01304; formic acid [PMID 7663943, 8068008].
- 5-amino-6-(D-ribitylamino)uracil is used to produce 6,7-dimethyl-8-(1-D-ribityl)lumazine.
- Each of ammonia, 5-amino-6-(5-phospho-D-ribitylamino)uracil is used to produce 2,5-diamino-6-(5-phosphono)ribitylamino-4(3H)-pyrimidinone.
- riboflavin is used to produce 6,7-dimethyl-8-(1-D-ribityl)lumazine; FMN [PMID 12623014].
- D-ribulose 5-phosphate is used to produce 2-hydroxy-3-oxobutyl phosphate, formic acid.
- 6,7-dimethyl-8-(1-D-ribityl)lumazine is used to produce 2-hydroxy-3-oxobutyl phosphate, 5-amino-6-(D-ribitylamino)uracil, riboflavin.
- FMN is used to produce ATP, riboflavin.
- C01304 is used to produce 2,5-diamino-6-(5-phosphono)ribitylamino-4(3H)-pyrimidinone, GTP, H2O.
- formic acid is used to produce D-ribulose 5-phosphate, GTP, H2O.
- 2-hydroxy-3-oxobutyl phosphate is used to produce 6,7-dimethyl-8-(1-D-ribityl)lumazine, D-ribulose 5-phosphate.
- 2,5-diamino-6-(5-phosphono)ribitylamino-4(3H)-pyrimidinone is used to produce 5-amino-6-(5-phospho-D-ribitylamino)uracil, C01304, ammonia.
- FMN1 controls production of riboflavin; FMN [PMID 12623014].
- H2O reacts with GTP [PMID 7663943, 8068008].
- 5-amino-6-(D-ribitylamino)uracil reacts with 2-hydroxy-3-oxobutyl phosphate, riboflavin.
- ammonia reacts with 5-amino-6-(5-phospho-D-ribitylamino)uracil.
- ADP reacts with FMN.
- 6,7-dimethyl-8-(1-D-ribityl)lumazine reacts with phosphoric acid.
- C01304 reacts with diphosphoric acid, formic acid.
- diphosphoric acid reacts with formic acid.
- formic acid reacts with 2-hydroxy-3-oxobutyl phosphate.

Genes (1): FMN1
Small molecules (17): 2,5-diamino-6-(5-phosphono)ribitylamino-4(3H)-pyrimidinone; 2-hydroxy-3-oxobutyl phosphate; 5-amino-6-(5-phospho-D-ribitylamino)uracil; 5-amino-6-(D-ribitylamino)uracil; 6,7-dimethyl-8-(1-D-ribityl)lumazine; ADP; ATP; C01304; D-ribulose 5-phosphate; FMN; GTP; H2O; ammonia; diphosphoric acid; formic acid; phosphoric acid; riboflavin

Pathway: Riboflavin metabolism
Linked maps: Purine metabolism